Different mechanisms of RTK signal attenuation
Negative Regulation of Receptor Tyrosine Kinase (RTK) Signaling: A Developing Field. Fernanda Ledda, et al. Biomark Insights. 2007;2:45-58. PMC2717834, F1

Different mechanisms of RTK signal attenuation. (A) Ligand-sequestration and binding inhibition. This panel illustrates the inhibitory role of the secreted protein Argos, which negatively regulates DER signaling sequestering the DER-activating ligand Spitz and preventing Spitz binding to DER. (B) Inhibition of RTK autophosphorylation. Examples of this type of inhibition include the cytosolic adapter/scaffold protein Mig6/Ralt/Gene33 and the PTP1B phosphatases. Mig6 binds to the intracellular domain of the EGFR and inhibits its autophosphorylation. Another way by which EGFRs can become deactivated is by the action of PTP1B protein tyrosine phosphatases that reduce ErbB2 receptor phosphorylation. (C) Inhibitory proteins that counteract downstream signaling. Trophic factor stimulation activates the Ras-Erk1/2 pathway, which ends in the induction of the Sprouty gene. Then, Sprouty in a negative-feedback loop deactivates this cascade by inhibiting the pathway at undetermined intermediates. The role of the phosphatidylinositol phosphatase PTEN as a specific attenuator of the RTK-PI3K-Akt pathway is also indicated. (D) Ligand-induced receptor ubiquitination and degradation. This panel illustrates the mechanism of RTK down-regulation mediated by the ubiquitin ligase c-Cbl. Trophic factor binding to a RTK induces receptor autophosphorylation via receptor dimerization, followed by the subsequent activation of the Ras-Erk1/2 and PI3K-Akt signaling pathways. The ubiquitin-ligase c-Cbl interacts with the tyrosine-phosphorylated RTK and mediates its multi-ubiquitination. Receptor ubiquitination facilitates endocytosis and posterior lysosomal degradation of activated RTKs.
